Organism: Enterobacter sp. 638
Source: RegPrecise 3
Regulator type: RNA regulatory element
Size: 5 genes in 1 operons
Method: comparative genomics reconstruction; positions are relative to the first gene's start codon

Regulated operons:
Operon moaA-moaB-moaC-moaD-moaE
  Element: ATGAAAACATACACT... at -88 (score 94.8)
  moaA (Ent638_1273): Molybdenum cofactor biosynthesis protein MoaA
  moaB (Ent638_1274): Molybdenum cofactor biosynthesis protein MoaB
  moaC (Ent638_1275): Molybdenum cofactor biosynthesis protein MoaC
  moaD (Ent638_1276): Molybdopterin synthase small subunit
  moaE (Ent638_1277): Molybdopterin synthase catalytic subunit

Regulon: MOCO_RNA_motif regulon
Biological process: Molybdopterin biosynthesis
Effector: Molybdenum
Regulator family: RF01055
Regulog: MOCO_RNA_motif - Enterobacteriales
